ModelSEED biochemistry: compounds

Sialyloligosaccharides (cpd28177): formula C11H17NO9R, charge -1; SMILES *OC1(C(=O)[O-])C[C@H](O)[C@@H](NC(C)=O)[C@H]([C@H](O)[C@H](O)CO)O1; synonyms a sialyloligosaccharide; MetaCyc Sialyloligosaccharides; reaction: H2O + Sialyloligosaccharides <=> Neu5Ac + Oligosaccharides (rxn17946)
Smaller-Subunit-Tyrosine-Aminotransfer (cpd28181): synonyms smaller subunit of tyrosine aminotransferase; MetaCyc Smaller-Subunit-Tyrosine-Aminotransfer; reaction: H2O + larger-subunit-of-tyrosine-aminotransfer <=> Smaller-Subunit-Tyrosine-Aminotransfer (rxn18122)
Soyasapogenol-B-Monoglucosides (cpd28185): formula C6H11O6R, charge 0; SMILES *OC1O[C@H](CO)[C@@H](O)[C@H](O)[C@H]1O; synonyms a soyasapogenol B monoglucoside; MetaCyc Soyasapogenol-B-Monoglucosides; reaction: Soyasapogenol B + UDP-GLUCOSE <=> UDP + Soyasapogenol-B-Monoglucosides (rxn25320)
Soyasapogenol-E-Monoglucosides (cpd28186): formula C6H11O6R, charge 0; SMILES *OC1O[C@H](CO)[C@@H](O)[C@H](O)[C@H]1O; synonyms a soyasapogenol E monoglucoside; MetaCyc Soyasapogenol-E-Monoglucosides; reaction: Soyasapogenol E + UDP-GLUCOSE <=> UDP + Soyasapogenol-E-Monoglucosides (rxn25321)
Stabilized-RecA-Filament-DNA-Complex (cpd28192): synonyms a stabilized RecA filament-DNA complex; MetaCyc Stabilized-RecA-Filament-DNA-Complex; reaction: Unstable-RecA-Filament-DNA-Complex <=> Stabilized-RecA-Filament-DNA-Complex (rxn26020)
Steroid-Esters (cpd28194): formula C17H26O2, charge 0; SMILES O=C1CCC2C(CCC3C4CCCCC4CCC23)O1; InChIKey NXUXJDQFMJUFOH-UHFFFAOYSA-N; MetaCyc Steroid-Esters; reaction: NADPH + O2 + H+ + Oxosteroids => H2O + NADP + Steroid-Esters (rxn17085)
Sugar-1-Phosphate (cpd28199): formula HO4PR, charge -1; SMILES *OP(=O)([O-])O; synonyms a sugar 1-phosphate; MetaCyc Sugar-1-Phosphate; reaction: UTP + Sugar-1-Phosphate <=> PPi + UDP-sugar (rxn17712)
Sulfur-Acceptors (cpd28204): formula R, charge 0; SMILES *; synonyms a glutamyl acceptor; a halide anion; halide anions; halide ions; halide(1-); halides; halogen anion; MetaCyc Glutamyl-Acceptors, Sulfur-Acceptors; ChEBI 13193, 16042; takes part in 401 reactions
Sulfur-binding-protein (cpd28206): synonyms a sulfur-binding protein; MetaCyc Sulfur-binding-protein; reaction: S + Sulfur-binding-protein <=> Sulfurylated-sulfur-binding-protein (rxn43723)
Supercoiled-Plasma-DNAs (cpd28209): synonyms a supercoiled plasma DNA; MetaCyc Supercoiled-Plasma-DNAs; reaction: H2O + Supercoiled-Plasma-DNAs <=> Linear-DNA-Duplexes (rxn17823)
Synthetic-Tetradecapeptide-Renins (cpd28210): MetaCyc Synthetic-Tetradecapeptide-Renins; reaction: H2O + Synthetic-Tetradecapeptide-Renins <=> Angiotensin I + Cleaved-Synthetic-Tetradeca-Renins (rxn18099)
trans-delta2, cis-delta4-decadienoyl-CoA (cpd28212): formula C31H46N7O17P3S, charge -4, mass 917.0; SMILES CCCCC/C=C\C=C\C(=O)SCCNC(=O)CCNC(=O)[C@H](O)C(C)(C)COP(=O)([O-])OP(=O)([O-])OC[C@H]1O[C@@H](n2cnc3c(N)ncnc32)[C@H](O)[C@@H]1OP(=O)([O-])[O-]; InChIKey FASAKYLWSRDQOH-IMVFQKDNSA-J; synonyms (2E,4Z)-deca-2,4-dienoyl-CoA; (2E,4Z)-decadienoyl-CoA; MetaCyc T2-C4-DECADIENYL-COA; ChEBI 137593; reaction: NADPH + H+ + trans-delta2, cis-delta4-decadienoyl-CoA => NADP + (2E)-Decenoyl-CoA (rxn19478)
tetcyclacis (cpd28213): formula C13H12ClN5, charge 0, mass 273.0; SMILES Clc1ccc(N2N=NC3C4CC(C5N=NC45)C32)cc1; InChIKey DPOWHSMECVNHAT-UHFFFAOYSA-N; synonyms tetcyclasis; MetaCyc TETCYCLACIS
tetrahydrothiophene (cpd28216): formula C4H8S, charge 0, mass 88.0; SMILES C1CCSC1; InChIKey RAOIDOHSFRTOEL-UHFFFAOYSA-N; MetaCyc TETRAHYDROTHIOPHENE; reaction: Donor-H2 + tetrahydrothiophene 1-oxide <=> H2O + Acceptor + tetrahydrothiophene (rxn27325)
tetrahydrothiophene 1-oxide (cpd28217): formula C4H8OS, charge 0, mass 104.0; SMILES O=S1CCCC1; InChIKey ISXOBTBCNRIIQO-UHFFFAOYSA-N; synonyms TMSO; tetramethylene sulfoxide; MetaCyc TETRAHYDROTHIOPHENE-1-OXIDE; reaction: Donor-H2 + tetrahydrothiophene 1-oxide <=> H2O + Acceptor + tetrahydrothiophene (rxn27325)
THIALYSINE (cpd28219): formula C5H13N2O2S, charge 1, mass 164.0; SMILES [NH3+]CCSC[C@H]([NH3+])C(=O)[O-]; InChIKey GHSJKUNUIHUPDF-BYPYZUCNSA-O; MetaCyc THIALYSINE
(2S)-2-amino-5-(carbamothioylamino)pentanoic acid (cpd28221): formula C6H13N3O2S, charge 0, mass 191.0; SMILES NC(=S)NCCCC([NH3+])C(=O)[O-]; InChIKey BKGWACHYAMTLAF-UHFFFAOYSA-N; synonyms L-thiocitrulline; thiocitrulline; MetaCyc THIOCITRULLINE
thioformamide (cpd28222): formula CH3NS, charge 0, mass 61.0; SMILES NC=S; InChIKey CYEBJEDOHLIWNP-UHFFFAOYSA-N; MetaCyc THIOFORMAMIDE
thiol-group (cpd28224): formula CHS, charge 0, mass 45.079; synonyms a thiol group; thiol; MetaCyc THIOL-GROUP
di-trans, poly-cis-undecaprenyl (cpd28231): formula C55H90, charge 0, mass 751.316; synonyms di-trans,octa-cis-undecaprenyl; di-trans,octa-cis-undecaprenyl group; ditrans,octacis-undecaprenyl group; di-trans, poly-cis-undecaprenyl group; MetaCyc TRANS-CIS-UNDECAPRENYL-GROUP
TRI-N-ACETYL-BETA-D-GLUCOSAMINYL (cpd28234): formula C50H83N4O36R, charge 0; SMILES *O[C@@H]1O[C@H](CO)[C@@H](O[C@@H]2O[C@H](CO[C@H]3O[C@H](CO)[C@@H](O)[C@H](O)[C@@H]3O[C@@H]3O[C@H](CO)[C@@H](O)[C@H](O)[C@H]3NC(C)=O)[C@@H](O[C@@H]3O[C@H](CO)[C@@H](O)[C@H](O)[C@H]3NC(C)=O)[C@H](O[C@H]3O[C@H](CO)[C@@H](O)[C@H](O)[C@@H]3O[C@@H]3O[C@H](CO)[C@@H](O)[C@H](O)[C@H]3NC(C)=O)[C@@H]2O)[C@H](O)[C@H]1NC(C)=O; synonyms N-acetyl-beta-D-glucosaminyl-1,2-alpha-D-mannosyl-1,3-(N-acetyl-beta-D-glucosaminyl-1,2-alpha-D-mannosyl-1,6)-(N-acetyl-beta-D-glucosaminyl-1,4)-beta-D-mannosyl-1,4-N-acetyl-beta-D-glucosaminyl-R; MetaCyc TRI-N-ACETYL-BETA-D-GLUCOSAMINYL; reaction: UDP-N-acetylglucosamine + DI-N-ACETYL-BETA-D-GLUCOSAMINYL <=> UDP + H+ + TRI-N-ACETYL-BETA-D-GLUCOSAMINYL (rxn24491)
trichlorofluoroethene (cpd28235): formula C2Cl3F, charge 0, mass 148.0; SMILES FC(Cl)=C(Cl)Cl; InChIKey LFMIQNJMJJKICW-UHFFFAOYSA-N; MetaCyc TRICHLOROFLUOROETHENE
S-trifluoromethyl-L-homocysteine (cpd28236): formula C5H8F3NO2S, charge 0, mass 203.0; SMILES [NH3+][C@@H](CCSC(F)(F)F)C(=O)[O-]; InChIKey YLJLTSVBCXYTQK-VKHMYHEASA-N; synonyms trifluoromethionine; MetaCyc TRIFLUOROMETHIONINE
tris-hydrochloride (cpd28238): formula C4H12ClNO3, charge 0, mass 158.605; SMILES [Cl-].[NH3+]C(CO)(CO)CO; InChIKey QKNYBSVHEMOAJP-UHFFFAOYSA-N; synonyms tris-HCl; MetaCyc TRIS-HYDROCHLORIDE
Tau-proteins (cpd28244): synonyms a tau protein; MetaCyc Tau-proteins; reaction: ATP + Tau-proteins <=> ADP + O-phospho-tau-proteins (rxn27273)
Teichoic-peptidoglycan (cpd28248): MetaCyc Teichoic-peptidoglycan; reaction: Peptidoglycans + Teichoic-P-Gro-Glc <=> di-trans,poly-cis-Undecaprenyl phosphate + Teichoic-peptidoglycan (rxn27285)
Tetrapeptides (cpd28250): formula C8H10N4O5R4, charge 0; SMILES *C([NH3+])C(=O)NC(*)C(=O)NC(*)C(=O)NC(*)C(=O)[O-]; synonyms a tetrapeptide; MetaCyc Tetrapeptides; reaction: H2O + Tetrapeptides <=> 2 DIPEPTIDES (rxn18056)
Tetrasaccharides-with-repeating-units (cpd28251): synonyms a tetrasaccharide comprising two repeating units; MetaCyc Tetrasaccharides-with-repeating-units; reaction: H2O + KDO-Containing-Capsular-Polysaccharides <=> Tetrasaccharides-with-repeating-units (rxn17907)
ThiF-Proteins (cpd28254): MetaCyc ThiF-Proteins; reaction: ThiF-Proteins + ThiS-ThiI-disulfides <=> Sulfur-Carrier-Proteins-ThiI + ThiS-ThiF-disulfides (rxn25840)
ThiI-L-cysteine (cpd28255): formula C3H6NOR2S, charge 1; SMILES *[NH2+][C@@H](CS)C(*)=O; synonyms a [ThiI sulfur-carrier protein]-L-cysteine; MetaCyc ThiI-L-cysteine; reaction: L-Cysteine + ThiI-L-cysteine <=> L-Alanine + H+ + ThiI-S-sulfanylcysteine (rxn25837)
ThiS-ThiF-disulfides (cpd28257): MetaCyc ThiS-ThiF-disulfides; reaction: ThiF-Proteins + ThiS-ThiI-disulfides <=> Sulfur-Carrier-Proteins-ThiI + ThiS-ThiF-disulfides (rxn25840)
ThiS-ThiI-disulfides (cpd28258): MetaCyc ThiS-ThiI-disulfides; reaction: ThiF-Proteins + ThiS-ThiI-disulfides <=> Sulfur-Carrier-Proteins-ThiI + ThiS-ThiF-disulfides (rxn25840)
Thioglucosides (cpd28261): formula C6H11O5RS, charge 0; SMILES *SC1O[C@H](CO)[C@@H](O)[C@H](O)[C@H]1O; synonyms a thioglucoside; MetaCyc Thioglucosides; reaction: H2O + Thioglucosides <=> Sugar + Thiols (rxn25945)
Thiopurine-Methylethers (cpd28263): formula C6H6N4S, charge 0; SMILES CSc1ncnc2[nH]cnc12; InChIKey UIJIQXGRFSPYQW-UHFFFAOYSA-N; synonyms a thiopurine S-methylether; MetaCyc Thiopurine-Methylethers; reaction: S-Adenosyl-L-methionine + Thiopurines <=> S-Adenosyl-homocysteine + H+ + Thiopurine-Methylethers (rxn27317)
Thiopurines (cpd28264): formula C5H4N4S, charge 0; SMILES S=c1[nH]cnc2[nH]cnc12; InChIKey GLVAUDGFNGKCSF-UHFFFAOYSA-N; synonyms a thiopurine; MetaCyc Thiopurines; reaction: S-Adenosyl-L-methionine + Thiopurines <=> S-Adenosyl-homocysteine + H+ + Thiopurine-Methylethers (rxn27317)
Thyroglobulin-L-tyrosines (cpd28269): formula C9H10NO2R2, charge 1; SMILES *[NH2+][C@@H](Cc1ccc(O)cc1)C(*)=O; synonyms a [thyroglobulin]-L-tyrosine; MetaCyc Thyroglobulin-L-tyrosines; reaction: H2O2 + H+ + I- + Thyroglobulin-L-tyrosines <=> 2 H2O + Thyroglobulin-3-iodotyrosines (rxn20940)
Trinucleotides (cpd28279): synonyms a trinucleotide; MetaCyc Trinucleotides; reaction: Single-Stranded-DNAs <=> Dinucleotide-Nucleic-Acid + Trinucleotides (rxn17793)
Tropomyocins (cpd28280): synonyms a tropomyocin; MetaCyc Tropomyocins; reaction: ATP + Tropomyocins <=> ADP + Phosphotropomyocins (rxn27393)
Tubulin-L-Lysine (cpd28282): formula C6H14N2OR2, charge 2; SMILES *[NH2+][C@@H](CCCC[NH3+])C(*)=O; MetaCyc Tubulin-L-Lysine; reaction: Acetyl-CoA + Tubulin-L-Lysine <=> CoA + H+ + Tubulin-acetyl-L-lysine (rxn27398)
Tyrosinated-Tubulins (cpd28288): formula C21H24N4O10R2, charge -2; SMILES *[NH2+][C@@H](*)C(=O)N[C@@H](CCC(=O)[O-])C(=O)N[C@@H](CCC(=O)[O-])C(=O)N[C@@H](Cc1ccc(O)cc1)C(=O)[O-]; synonyms C-terminal alpha-amino-acyl-L-glutamyl-L-glutamyl-L-tyrosinate residue; tyrosinated tubulin; MetaCyc Tyrosinated-Tubulins; ChEBI 149554; reaction: H2O + Tyrosinated-Tubulins <=> L-Tyrosine + Tubulins (rxn18070)
Tyrosine-3-monooxygenases (cpd28289): synonyms [tyrosine-3-monooxygenase]; MetaCyc Tyrosine-3-monooxygenases; reaction: ATP + Tyrosine-3-monooxygenases <=> ADP + Phosphorylated-tyrosine-3-monooxygenases (rxn17693)
UBIQUITINN-CALMODULIN (cpd28291): MetaCyc UBIQUITINN-CALMODULIN; reaction: ATP + Calmodulins + Ubiquitins <=> PPi + AMP + UBIQUITINN-CALMODULIN (rxn27403)
UDP-D-xylulose (cpd28292): formula C14H20N2O16P2, charge -2, mass 536.0; SMILES O=C(CO)[C@H](O)[C@@H](O)COP(=O)([O-])OP(=O)([O-])OC[C@H]1O[C@@H](n2ccc(=O)[nH]c2=O)[C@H](O)[C@@H]1O; InChIKey ALSUIPRIPTVBJJ-HSVAUYOBSA-L; synonyms UDP-xylulose; MetaCyc UDP-D-XYLULOSE; reaction: UTP + H+ + L-Xylulose 1-phosphate <=> PPi + UDP-D-xylulose (rxn35668)
Ubiquitin-C-terminal-thioesters (cpd28302): MetaCyc Ubiquitin-C-terminal-thioesters; reaction: H2O + Ubiquitin-C-terminal-thioesters <=> Thiols + Ubiquitins (rxn18073)
Unstable-RecA-Filament-DNA-Complex (cpd28305): synonyms an unstable RecA filament-DNA complex; MetaCyc Unstable-RecA-Filament-DNA-Complex; reaction: Unstable-RecA-Filament-DNA-Complex <=> Stabilized-RecA-Filament-DNA-Complex (rxn26020)
Unstaurated-Sugars (cpd28306): MetaCyc Unstaurated-Sugars; reaction: HEPARIN <=> Sulfate + Unstaurated-Sugars (rxn18955)
Uracil16-in-tRNAs (cpd28308): formula C9H10N2O12P2R2, charge -2; SMILES *OP(=O)([O-])OC[C@H]1O[C@@H](n2ccc(=O)[nH]c2=O)[C@H](O)[C@@H]1OP(=O)([O-])O*; synonyms a uracil16 in tRNA; MetaCyc Uracil16-in-tRNAs; reaction: 56-Dihydrouracil16-in-tRNAs + NAD-P-OR-NOP <=> H+ + NADH-P-OR-NOP + Uracil16-in-tRNAs (rxn22917)
Uracil17-in-tRNAs (cpd28309): formula C9H10N2O12P2R2, charge -2; SMILES *OP(=O)([O-])OC[C@H]1O[C@@H](n2ccc(=O)[nH]c2=O)[C@H](O)[C@@H]1OP(=O)([O-])O*; synonyms a uracil17 in tRNA; MetaCyc Uracil17-in-tRNAs; reaction: 56-Dihydrouracil17-in-tRNAs + NAD-P-OR-NOP <=> H+ + NADH-P-OR-NOP + Uracil17-in-tRNAs (rxn22918)
Uracil20-in-tRNAs (cpd28310): formula C9H10N2O12P2R2, charge -2; SMILES *OP(=O)([O-])OC[C@H]1O[C@@H](n2ccc(=O)[nH]c2=O)[C@H](O)[C@@H]1OP(=O)([O-])O*; synonyms a uracil20 in tRNA; MetaCyc Uracil20-in-tRNAs; reaction: 56-Dihydrouracil20-in-tRNAs + NAD-P-OR-NOP <=> H+ + NADH-P-OR-NOP + Uracil20-in-tRNAs (rxn22919)